C1b-C2b:*-*:C1c+C8y-C2b+C8y; C1c-C2b:N1a-*:C1b+C6a-C2b+C6a
KEGG reaction class RC00361 (atom-type changes at the reaction centre, the different atoms and the matched atoms)

Substrate-product pairs:
- L-Tryptophan / 3-Indoleacrylate
- L-Phenylalanine / trans-Cinnamate
- L-Tyrosine / 4-Coumarate
- L-Histidine / Urocanate

Reactions:
- L-Phenylalanine <=> trans-Cinnamate + Ammonia (R00697)
- L-Tyrosine <=> 4-Coumarate + Ammonia (R00737)
- L-Histidine <=> Urocanate + Ammonia (R01168)
- L-Tryptophan <=> 3-Indoleacrylate + Ammonia (R11328)

Pathways:
- Histidine metabolism (rn00340)
- Tyrosine metabolism (rn00350)
- Phenylalanine metabolism (rn00360)
- Phenylpropanoid biosynthesis (rn00940)
- Metabolic pathways (rn01100)
- Biosynthesis of secondary metabolites (rn01110)

Orthologs:
- histidine ammonia-lyase [EC:4.3.1.3] (K01745)
- tyrosine ammonia-lyase [EC:4.3.1.23] (K10774)
- phenylalanine ammonia-lyase [EC:4.3.1.24] (K10775)
- phenylalanine/tyrosine ammonia-lyase [EC:4.3.1.25] (K13064)
